Pathway figure: Promising Treatment Options for Axial Spondyloarthritis: An Overview of Experimental Pharmacological Agents
Paper: Promising Treatment Options for Axial Spondyloarthritis: An Overview of Experimental Pharmacological Agents. Hasan Tahir, et al. J Exp Pharmacol. 2021;13:627-635. PMC8269276, F1
Text mining of the figure suggests these Homo sapiens genes: JAK1, JAK3, JAK2, IFNG, TPO, EPO
Text mining of the figure suggests these Mus musculus genes: Jak1, Jak3, Stat1, Stat3, Stat6, Jak2, Ifng, Ifna, Tyk2, Stat4, Tpo, Epo

Caption: (A) The JAK-Stat signalling pathway. (B) Cytokine signally through JAK/STAT combination. Adapted from Bechman K, Yates M, Golloway J. The new entries in the therapeutic armamentarium: The small molecule JAK inhibitors. Pharmacol Res. 2020; 153: 104634. This is an open access article under the CC BY license (http://creativecommons.org/licenses/by/4.0/). Adapted from Kisseleva T, Bhattacharya S, Braunstein J, Schindler CW. Signaling through the JAK/STAT pathway, recent advances and future challenges. Gene. 2002;285 (1–2):1–24. Feb 20. Copyright 2002, with permission from Elsevier. Adapted from Hodge AJ, Kawabata TT, Krishnaswami S, et al. The mechanism of action of tofacitinib – an oral Janus kinase inhibitor for the treatment of rheumatoid arthritis. Clin Exp Rheumatol. 2016; 34 (2):318-328.
